RHEA:79371: L-arginyl-L-alpha-amino acid(out) = L-arginyl-L-alpha-amino acid(in)

Participants:
- L-arginyl-L-alpha-amino acid [L-arginyl-L-α-amino acid(1+)] (outside): CHEBI:84315; formula C8H17N5O3R, charge 1; SMILES *[C@H](NC(=O)[C@@H]([NH3+])CCCNC(N)=[NH2+])C(=O)[O-]
- L-arginyl-L-alpha-amino acid [L-arginyl-L-α-amino acid(1+)] (inside): CHEBI:84315; formula C8H17N5O3R, charge 1; SMILES *[C@H](NC(=O)[C@@H]([NH3+])CCCNC(N)=[NH2+])C(=O)[O-]
Reaction SMILES (left to right): *[C@H](NC(=O)[C@@H]([NH3+])CCCNC(N)=[NH2+])C(=O)[O-]>>*[C@H](NC(=O)[C@@H]([NH3+])CCCNC(N)=[NH2+])C(=O)[O-]
Status: approved, transport across a membrane, chemically balanced.
General form of 1 reaction(s):
- L-arginyl-glycine(out) = L-arginyl-glycine(in) (RHEA:79391)

Enzymes curated in Swiss-Prot (6 proteins, 6 organisms):
- Homo sapiens (Human): MFSD1, Lysosomal dipeptide transporter MFSD1 (Q9H3U5; experimental; PMID:38507452)
- Bos taurus (Bovine): MFSD1, Lysosomal dipeptide transporter MFSD1 (Q1JQC1; by similarity)
- Danio rerio (Zebrafish) (Brachydanio rerio): mfsd1, Lysosomal dipeptide transporter MFSD1 (Q32LQ6; by similarity)
- Gallus gallus (Chicken): MFSD1, Lysosomal dipeptide transporter MFSD1 (Q5ZIT9; by similarity)
- Mus musculus (Mouse): Mfsd1, Lysosomal dipeptide transporter MFSD1 (Q9DC37; by similarity)
- Pongo abelii (Sumatran orangutan) (Pongo pygmaeus abelii): MFSD1, Lysosomal dipeptide transporter MFSD1 (Q5R8G5; by similarity)

Literature: PMID:38507452
